Agalsidase beta (INN)
KEGG drug D03228
Also called: Agalsidase beta (genetical recombination) (JAN); Agalsidase beta (genetical recombination) [Agalsidase beta biosimilar 1] (JAN); Fabrazyme (TN)

## Properties
Type: Peptide Enzyme replacement therapy product
Sequence: LDNGLARTPT MGWLHWERFM CNLDCQEEPD SCISEKLFME MAELMVSEGW KDAGYEYLCI DDCWMAPQRD SEGRLQADPQ RFPHGIRQLA NYVHSKGLKL GIYADVGNKT CAGFPGSFGY YDIDAQTFAD WGVDLLKFDG CYCDSLENLA DGYKHMSLAL NRTGRSIVYS CEWPLYMWPF QKPNYTEIRQ YCNHWRNFAD IDDSWKSIKS ILDWTSFNQE RIVDVAGPGG WNDPDMLVIG NFGLSWNQQV TQMALWAIMA APLFMSNDLR HISPQAKALL QDKDVIAINQ DPLGKQGYQL RQGDNFEVWE RPLSGLAWAV AMINRQEIGG PRSYTIAVAS LGKGVACNPA CFITQLLPVK RKLGFYEWTS RLRSHINPTG TVLLQLENTM QMSLKDLL

## Efficacy
Lysosomal storage disease treatment, Enzyme replacement (alpha-galactosidase)

## Diseases
Fabry disease

## Targets
GLA* [HSA_VAR:2717v1]

## Pathways of the targets
Sphingolipid metabolism (hsa00600)
Lysosome biogenesis (hsa04142)

## Networks
Sphingolipid degradation (nt06014)

## Classification
Anatomical Therapeutic Chemical (ATC) classification > A ALIMENTARY TRACT AND METABOLISM > A16 OTHER ALIMENTARY TRACT AND METABOLISM PRODUCTS > A16A OTHER ALIMENTARY TRACT AND METABOLISM PRODUCTS > A16AB Enzymes > A16AB04 Agalsidase beta
USP drug classification > Genetic, Enzyme, or Protein Disorder: Replacement, Modifiers, Treatment > Agalsidase Beta
Therapeutic category of drugs in Japan > 3  Agents affecting metabolism > 39  Other agents affecting metabolism > 395  Enzyme preparations > 3959  Others
Target-based classification of drugs > Enzymes > Hydrolases (EC3) > Glycosidases > GLA* [HSA_VAR:2717v1]
New drug approvals in Europe [br08329.html] > European public assessment reports (EPAR) authorised medicine
New drug approvals in Japan [br08318.html] > Drugs with new active ingredients
Pharmacogenomic biomarkers [br08341.html] > Germline mutations in genetic disorder treatments

## Comment
Therapeutic category: 3959
ATC code: A16AB04
Product: D03228<JP/US>

## Cross-references
CAS: 104138-64-9
PubChem: 17397381
